Candidate Homo sapiens genes, from OCR of the figure and alias matching: GRP, GPI, CAT

Caption: The predicted interactions among apoplastic proteins and signaling molecules in resurrection plants during dehydration. Dehydration induces turgor pressure changes, which are sensed by mechanosensitive (MS) calcium channels As a consequence [Ca2+]cyt levels rise. The plasma membrane-localized NADPH oxidases (respiratory burst oxidase homologs, RBOHs) are activated through binding [Ca2+]cyt and produce O2−, a substrate of the cell wall superoxide dismutase (SOD). The apoplastic H2O2 as the product of SOD also leads to Ca2+ influx. Cell wall peroxidases produce hydroxyl radicals (OH−) with apoplastic H2O2 as substrate. The reactive OH− is able to rupture glycosidic bonds and leads to cell wall loosening. In addition to OH−, expansin and xyloglucan endotransglucosylase/hydrolase (XTH) may contribute to loosening the cell wall by disrupting the interaction between hemicellulose and cellulose during the early stages of dehydration and rehydration. Cell wall peroxidases facilitate wall stiffness by reinforcing the cross-linking of extensin with cell wall polysaccharides. Excessive [Ca2+]cyt is toxic and thus [Ca2+]cyt is transported to the extracellular space by Ca2+ efflux systems (Ca2+ exchangers are shown). The alkalization in the apoplast affects the activity of many cell wall proteins, one of which is pectinmethylesterase (PME). PME exerts its demethylesterifying role on pectin in alkalized apoplast and generates negatively charged pectins, which form the egg-box pectin gelatin with apoplastic Ca2+ and increase wall stiffness. Wall-associated kinase (WAK) forms a complex with the glycine-rich protein (GRP) and can detect the egg-box pectin. This then in turn activates the vacuolar invertase activity. The classic (glycosylphosphatidyl inositol) GPI-anchored cell wall arabinogalactan proteins (AGPs) are involved in signal transduction between the intracellular and extracellular compartments and act as plasticizers in resurrection plants against desiccation. The signaling pathway and the interactions in the apoplast are hypothesized according to the available literatures and the current research on cell walls of resurrection plants.
Paper: The Dynamic Responses of Cell Walls in Resurrection Plants During Dehydration and Rehydration. Peilei Chen, et al. Front Plant Sci. 2019;10:1698. PMC6985587, Figure 2
Pathway figure: Predicted interactions among apoplastic proteins and signaling molecules in resurrection plants during dehydration
